Ortholog: mxaJ protein
KEGG ortholog K16254
Symbol: mxaJ

## Pathways
  Methane metabolism (map00680)
  Metabolic pathways (map01100)
  Microbial metabolism in diverse environments (map01120)

## References
  Amaratunga K et al. The methanol oxidation genes mxaFJGIR (S) ACKLD in Methylobacterium extorquens. FEMS Microbiol Lett 146:31-8 (1997) PMID:8997703
  Luesken FA et al. Effect of oxygen on the anaerobic methanotroph 'Candidatus Methylomirabilis oxyfera': kinetic and transcriptional analysis. Environ Microbiol 14:1024-34 (2012) doi:10.1111/j.1462-2920.2011.02682.x
  Kalyuzhnaya MG et al. Characterization of a novel methanol dehydrogenase in representatives of Burkholderiales: implications for environmental detection of methylotrophy and evidence for convergent evolution. J Bacteriol 190:3817-23 (2008) doi:10.1128/JB.00180-08
